Caption: Intracellular signaling pathways regulated by C3aR in the cells of the CNS. In microglia, astrocytes and endothelial cells, C3aR signaling inhibits the adenylyl cyclase pathway and reduces the inhibitory Ser9 phosphorylation of glycogen synthase 3β (GSK3β). C3aR signaling activates the phospholipase C pathway, modulates the activity of the extracellular signal regulated kinase 1/2 (ERK1/2) pathway, and activates STAT3
Paper: Targeting Complement C3a Receptor to Improve Outcome After Ischemic Brain Injury. Marcela Pekna, et al. Neurochem Res. 2021;46(10):2626-2637. PMC8437837, F2
Pathway figure: Targeting Complement C3a Receptor to Improve Outcome After Ischemic Brain Injury
